S 0859 compound
Homo sapiens, Comparative Toxicogenomics Database, MeSH C528718

S 0859 compound results in decreased activity of protein:
- SLC4A7 (PMID 27266704)

Effects on cell and tissue processes:
- S 0859 compound promotes the reaction [AR C155858 results in increased negative regulation of cell population proliferation], in Breast, MCF-7 Cells (PMID 27266704)
